RHEA:46480: 4alpha-formylzymosterol + 2 Fe(II)-[cytochrome b5] + O2 + H(+) = 4alpha-carboxyzymosterol + 2 Fe(III)-[cytochrome b5] + H2O

Left side:
- 4alpha-formylzymosterol [4α-formylzymosterol]: CHEBI:146131; formula C28H44O2, charge 0; SMILES CC(C)=CCC[C@@H](C)[C@H]1CC[C@H]2C3=C(CC[C@]12C)[C@@]1(C)CC[C@H](O)[C@@H](C=O)[C@@H]1CC3
- O2 [dioxygen]: CHEBI:15379; formula O2, charge 0; SMILES O=O
- H(+) [hydron]: CHEBI:15378; formula H, charge 1; SMILES [H+]
- 2 x Fe(II)-[cytochrome b5]: GENERIC:10438; reactive part Fe(2+) (CHEBI:29033)
Right side:
- 4alpha-carboxyzymosterol [4α-carboxyzymosterol(1−)]: CHEBI:143575; formula C28H43O3, charge -1; SMILES CC(C)=CCC[C@@H](C)[C@H]1CC[C@H]2C3=C(CC[C@]12C)[C@@]1(C)CC[C@H](O)[C@@H](C(=O)[O-])[C@@H]1CC3
- H2O [water]: CHEBI:15377; formula H2O, charge 0; SMILES O
- 2 x Fe(III)-[cytochrome b5]: GENERIC:10439; reactive part Fe(3+) (CHEBI:29034)
Reaction SMILES (left to right): [H][C@@]12CC[C@]([H])([C@H](C)CCC=C(C)C)[C@@]1(C)CCC1=C2CC[C@@]2([H])[C@H](C=O)[C@@H](O)CC[C@]12C.[Fe+2].[Fe+2].O=O.[H+]>>[H][C@@]12CC[C@]([H])([C@H](C)CCC=C(C)C)[C@@]1(C)CCC1=C2CC[C@@]2([H])[C@H](C(=O)[O-])[C@@H](O)CC[C@]12C.[Fe+3].[Fe+3].[H]O[H]
Status: approved, chemically balanced.

Literature: PMID:23583456, PMID:21285510
